# Pipradrol Drug Metabolism (SMP0130829, PW132497)

Organism: Homo sapiens
Category: Metabolite Pathway / Metabolic

## Description
Pipradrol is a drug that is not metabolized by the human body as determined by current research and biotransformer analysis. Pipradrol passes through the liver and is then excreted from the body mainly through the kidney.

## Proteins
Solute carrier organic anion transporter family member 1B1 (SLCO1B1, Q9Y6L6)

## Compounds and other labels in the diagram
Liver

## References
PMID 29126136, PMID 10358072, PMID 10601278, PMID 10644574